# ykkC-yxkD regulon

Organism: Erwinia carotovora subsp. atroseptica SCRI1043
Source: RegPrecise 3
Regulator type: RNA regulatory element
Size: 5 genes in 1 operons
Method: comparative genomics reconstruction; positions are relative to the first gene's start codon

Regulated operons:
- uctB-uctP-uctA-amt1-amt2. Element: GAATAGCTGGCTAGG... at -160 (score 97.7). Genes: uctB (ECA1912): Urea carboxylase-related ABC transporter, periplasmic substrate-binding protein; uctP (ECA1913): Urea carboxylase-related ABC transporter, permease protein; uctA (ECA1914): Urea carboxylase-related ABC transporter, ATPase protein; amt1 (ECA1915): Urea carboxylase-related aminomethyltransferase (EC 2.1.2.10); amt2 (ECA1916): Urea carboxylase-related aminomethyltransferase (EC 2.1.2.10).

Biological process: Multidrug resistance
Regulator family: RF00442
Regulog: ykkC-yxkD - Enterobacteriales
